Organism: Prosthecochloris aestuarii (strain DSM 271 / SK 413)

Sub-pathway: dUMP from dCTP (dUTP route)
Step 2 of 2: Deoxyuridine 5'-triphosphate nucleotidohydrolase, gene dut (Paes_1529), UniProt B4S912, EC 3.6.1.23
  dUTP + H2O = dUMP + diphosphate + H(+) [RHEA:10248]
  Cofactors: Mg(2+)
  Function: This enzyme is involved in nucleotide metabolism: it produces dUMP, the immediate precursor of thymidine nucleotides and it decreases the intracellular concentration of dUTP so that uracil cannot be incorporated into DNA.
  Evidence for the pathway: by sequence model

Pathway: dUMP biosynthesis (pyrimidine metabolism) in Prosthecochloris aestuarii (strain DSM 271 / SK 413).
